WDR41 (Homo sapiens): relations recorded in Comparative Toxicogenomics Database

WDR41 is affected by Arsenic Trioxide [PMID 20458559]; aristolochic acid A [PMID 33212167]; benzo[a]pyrene [PMID 27901495]; cisplatin [PMID 27392435]; cyclosporin A [PMID 20106945, 25562108, 27989131]; dicrotophos [PMID 28302478]; doxorubicin [PMID 29803840]; erastin [PMID 35234341]; fonofos [PMID 22847954]; methylmercury chloride [PMID 28001369]; parathion [PMID 22847954]; potassium chromate [PMID 22714537]; quercetin [PMID 21632981]; sodium arsenite [PMID 28595984, 29319823, 34032870]; terbufos [PMID 22847954]; testosterone [PMID 33359661]; valproic acid [PMID 15901671, 23179753, 29154799].